Reaction: FADH2(2-) (CHEBI:58307) + ubiquinones (CHEBI:16389) => hydron (CHEBI:15378) + ubiquinol (CHEBI:17976) + FAD(3-) (CHEBI:57692)

Mechanism proposal 1 (rating 3 of 3): The reduced electron transfer flavoprotein delivers electron to the FAD cofactor via the iron sulfur cluster. The oxidised electron transfer flavoprotein donates a proton to the FAD cofactor. The one electron oxidised electron transfer flavoprotein donates a second electron to the iron sulfur cluster, reducing its overall charge from +2 to +1. The semiquinone FAD intermediate reduces the bound ubiquinone substrate. The electron held by the iron sulfur cluster is now transferred to the FAD cofactor. The oxidised electron transfer flavoprotein donates a proton to the FAD cofactor. FAD now donates a second reducing equivalent to the ubiquinone, forming the quinol product and regenerating the cofactor.
Step 1. The reduced electron transfer flavoprotein delivers electron to the FAD cofactor via the iron sulfur cluster. Mutagenesis and kinetic calculations have shown the electron to relay through the Fe4S4 cluster before reaching the FAD cofactor, rather than being directly donated to the flavin [PMID:18672901]. The electron is relayed to FAD from the iron sulfur cluster through interactions between the close proximity cabronyl of the metal ligand Cys556 and the carbonyl of Arg331 [PMID:17050691].
Step 2. The oxidised electron transfer flavoprotein donates a proton to the FAD cofactor
Step 3. The one electron oxidised electron transfer flavoprotein donates a second electron to the iron sulfur cluster. On the addition of a second electron from the ET-transport flavin, both the flavin cofactor and Fe-S cluster are in a single electron reduced states, i.e a semi-quinone and +1 state, respecitively [PMID:17050691].
Step 4. The semiquinone FAD intermediate reduces the bound ubiquinone substrate.
Step 5. A second electron is donated from the Fe4S4 cluster to the FAD. The centres are coupled by the interaction between the Cys556 carbonyl and Arg331 [PMID:18672901].
Step 6. The oxidised electron transfer flavoprotein donates a proton to the FAD cofactor
Step 7. FAD now donates a second reducing equivalent to the ubiquinone, forming the quinol product and regenerating the cofactor.
Chemical components: native state of cofactor regenerated, intermediate terminated, inferred reaction step, overall product formed, native state of enzyme regenerated, electron transfer, intermediate collapse, redox reaction, cofactor used, electron relay, overall reactant used, intermediate formation, proton transfer
References: (PMID:17050691); (PMID:18672901)

Catalytic residues:
- Cys589 (Cys556 in PDB 2gmh chain A, CATH 3.30.70.20), main-C: single electron acceptor, single electron donor, single electron relay
- Cys586 (Cys553 in PDB 2gmh chain A, CATH 3.30.70.20): activator, attractive charge-charge interaction, electrostatic stabiliser, metal ligand
- Cys592 (Cys559 in PDB 2gmh chain A, CATH 3.30.70.20): activator, attractive charge-charge interaction, electrostatic stabiliser, metal ligand
- Thr400 (Thr367 in PDB 2gmh chain A, CATH 3.50.50.60): electrostatic stabiliser
- Ser115 (Ser82 in PDB 2gmh chain A, CATH 3.50.50.60): electrostatic stabiliser, hydrogen bond acceptor, hydrogen bond donor
- Arg364 (Arg331 in PDB 2gmh chain A, CATH 3.30.9.90): activator, hydrogen bond acceptor, hydrogen bond donor, single electron acceptor, single electron donor, single electron relay
- Cys561 (Cys528 in PDB 2gmh chain A, CATH 3.30.70.20): activator, attractive charge-charge interaction, electrostatic stabiliser, metal ligand
- Cys589 (Cys556 in PDB 2gmh chain A, CATH 3.30.70.20): activator, attractive charge-charge interaction, electrostatic stabiliser, hydrogen bond acceptor, metal ligand

The enzyme is electron-transferring-flavoprotein dehydrogenase (EC 1.5.5.1), M-CSA entry 281. Reference protein: ETFDH (P55931) of Sus scrofa (Pig).
Electron transfer flavoprotein-ubiquinone oxidoreductase is oxidised by the diffusible ubiquinone. The ubiquinol product relays electrons onto complex III. The enzyme links electrons from the oxidations of fatty acids to the mitochondrial respiratory chain.
